Naja kaouthia venom
Homo sapiens, Comparative Toxicogenomics Database, MeSH C521753

Effects on cell and tissue processes:
- Naja kaouthia venom results in increased cellular metabolic process, in MCF-7 Cells (PMID 39321861)
- Naja kaouthia venom results in increased cellular metabolic process, in Breast, Cell Line, Tumor (PMID 39321861)
- Naja kaouthia venom results in increased cellular metabolic process, in A549 Cells (PMID 39321861)
- Naja kaouthia venom results in increased cellular metabolic process, in Lung, Cell Line, Tumor (PMID 39321861)
- Naja kaouthia venom results in increased cellular metabolic process, in HEK293 Cells (PMID 39321861)
